Organism: Mus musculus
Assembly: Heterodimer

Components:
1. Itgb7 (Integrin beta-7, UniProt P26011), 1 copy
2. Itga4 (Integrin alpha-4, UniProt Q00651), 1 copy

ChEMBL targets: CHEMBL2111481
Evidence: biological system reconstruction evidence based on orthology evidence used in manual assertion (ECO:0005544)
References: PMID 19693543, PMID 12297042

Complex: Integrin alpha4-beta7 complex
Complex Portal accession: CPX-3077
Also called: LPAM-1; Peyer patches-specific homing receptor LPAM-1; Lymphocyte homing receptor integrin alpha4beta7; alpha4beta7 integrin complex; alpha-4/beta-7 integrin complex; Gut homing receptor complex

Adhesion molecule that mediates lymphocyte transendothelial migration and homing to gut-associated lymphoid tissue (GALT). Mediates rolling as well as firm adhesion through signals from within the cell. Primary ligand is mucosal adhesion molecule-1 (MAdCAM-1, Q13477), an addressin with two immunoglobulin superfamily (IgSF) domains and a mucin-like stalk. Also binds VCAM-1 (P19320) and fibronectin (P02751).

Properties: Heterodimer of an alpha and a beta subunit. The alpha subunit is composed of an heavy and a light chain linked by a disulfide bond. The ligand-binding site forms in a region at the intersection of the integrin alpha-chain beta-propeller and the betaI domain, with the alpha chain being central in determining ligand specificity.

Gene Ontology: alpha4-beta7 integrin complex (GO:0034669); transmembrane signaling receptor activity (GO:0004888); cell-matrix adhesion (GO:0007160); integrin-mediated signaling pathway (GO:0007229)